Recon3D: Transport, extracellular (part 8 of 15)
Organism: Homo sapiens
2651 reactions and 291 genes.

1149. Major Facilitator (Mfs) Tcdb:2.A.1.13.1
   Formate [cytosol] + Pyruvate [extracellular space] <-> Formate [extracellular space] + Pyruvate [cytosol]
   Genes: SLC16A1

1150. Major Facilitator(MFS) TCDB:2.A.1.13.1
   Formate [extracellular space] + Propionate (n-C3:0) [cytosol] <-> Formate [cytosol] + Propionate (n-C3:0) [extracellular space]
   Genes: SLC16A1

1151. Chloride transport via formate countertransport (2:1)
   2 Chloride [extracellular space] + Formate [cytosol] -> 2 Chloride [cytosol] + Formate [extracellular space]
   Genes: SLC26A6

1152. Major Facilitator(MFS) TCDB:2.A.1.13.1
   Formate [extracellular space] + Retinoate [cytosol] <-> Formate [cytosol] + Retinoate [extracellular space]
   Genes: SLC16A1

1153. Chloride transport via formate countertransport
   Chloride [extracellular space] + 2 Formate [cytosol] -> Chloride [cytosol] + 2 Formate [extracellular space]
   Genes: SLC26A4

1154. Propionate Transport by Smct1
   Sodium [extracellular space] + Propionate (n-C3:0) [extracellular space] <-> Sodium [cytosol] + Propionate (n-C3:0) [cytosol]
   Genes: SLC5A8

1155. Propionate transport, diffusion
   Propionate (n-C3:0) [extracellular space] -> Propionate (n-C3:0) [cytosol]

1156. Active transport
   Acetate [extracellular space] + Sodium [extracellular space] -> Acetate [cytosol] + Sodium [cytosol]

1157. Transport of Kynurenic Acid
   4-Hydroxy-2-quinolinecarboxylic acid [extracellular space] <-> 4-Hydroxy-2-quinolinecarboxylic acid [cytosol]

1158. Urate export from cytosol
   Urate [cytosol] -> Urate [extracellular space]

1159. ATP-binding Cassette (ABC) TCDB:3.A.1.208.7
   ATP [cytosol] + H2O [cytosol] + Urate [cytosol] -> ADP [cytosol] + H+ [cytosol] + Phosphate [cytosol] + Urate [extracellular space]
   Genes: ABCC4

1160. Zinc (Zn2+)-Iron (Fe2+) Permease (Zip), Tcdb:2.A.53.2.2
   Bicarbonate [cytosol] + Sulfate [extracellular space] -> Bicarbonate [extracellular space] + Sulfate [cytosol]
   Genes: SLC26A1

1161. Sulfate transport via sodium symport
   2 Sodium [extracellular space] + Sulfate [extracellular space] <-> 2 Sodium [cytosol] + Sulfate [cytosol]
   Genes: SLC13A4

1162. Active transport
   ATP [cytosol] + H2O [cytosol] + Sulfate [cytosol] -> ADP [cytosol] + H+ [cytosol] + Phosphate [cytosol] + Sulfate [extracellular space]

1163. Transport of 5-Hydroxyindoleacetate
   5-Hydroxyindoleacetate [extracellular space] + Sulfate [cytosol] <-> 5-Hydroxyindoleacetate [cytosol] + Sulfate [extracellular space]
   Genes: SLC4A1

1164. Transport of Methylmalonate, Antiport with Sulphate
   Methylmalonate [cytosol] + Sulfate [extracellular space] <-> Methylmalonate [extracellular space] + Sulfate [cytosol]

1165. Transport of Methylmalonate, Antiport with Sulphite
   Methylmalonate [cytosol] + Sulfite [extracellular space] <-> Methylmalonate [extracellular space] + Sulfite [cytosol]

1166. Transport of Methylmalonate, Antiport with Thio-Sulphate
   Methylmalonate [cytosol] + Thiosulfate [extracellular space] <-> Methylmalonate [extracellular space] + Thiosulfate [cytosol]

1167. Transport of Methylmalonate, Antiport with Phsophate
   Methylmalonate [cytosol] + Phosphate [extracellular space] <-> Methylmalonate [extracellular space] + Phosphate [cytosol]

1168. Thiosulfate transport via sodium symport
   3 Sodium [extracellular space] + Thiosulfate [extracellular space] <-> 3 Sodium [cytosol] + Thiosulfate [cytosol]
   Genes: SLC13A1

1169. HMR 3951
   Sodium [cytosol] + Sulfite [cytosol] <-> Sodium [extracellular space] + Sulfite [extracellular space]

1170. Transport of Quinolinic Acid
   Quinolinate [extracellular space] + Sulfate [cytosol] <-> Quinolinate [cytosol] + Sulfate [extracellular space]
   Genes: SLC22A6

1171. Sulfate transport via sodium symport
   3 Sodium [extracellular space] + Sulfate [extracellular space] -> 3 Sodium [cytosol] + Sulfate [cytosol]
   Genes: SLC13A1

1172. Sulfate transport, extracellular
   2 H+ [extracellular space] + Sulfate [extracellular space] -> 2 H+ [cytosol] + Sulfate [cytosol]
   Genes: SLC26A1 or SLC26A2

1173. Sulfate transport via bicarbonate countertransport
   2 Bicarbonate [cytosol] + Sulfate [extracellular space] -> 2 Bicarbonate [extracellular space] + Sulfate [cytosol]
   Genes: SLC26A7 or SLC26A9 or SLC26A2 or SLC26A7 or SLC26A8 or SLC26A11 or SLC26A1 or SLC26A8 or SLC26A1 or SLC26A1 or SLC26A9 or SLC26A3

1174. Sulfate transport via oxalate countertransport (2:1)
   Oxalate [cytosol] + 2 Sulfate [extracellular space] -> Oxalate [extracellular space] + 2 Sulfate [cytosol]
   Genes: SLC26A6 or SLC26A6 or SLC26A6

1175. Oxalate transport via bicarbonate countertransport
   2 Bicarbonate [cytosol] + Oxalate [extracellular space] -> 2 Bicarbonate [extracellular space] + Oxalate [cytosol]
   Genes: SLC26A2 or SLC26A1 or SLC26A1 or SLC26A1 or SLC26A3

1176. Transport by OATP1B Carriers into Extracellular Space
   Coproporphyrin I [extracellular space] + Bicarbonate [cytosol] -> Coproporphyrin I [cytosol] + Bicarbonate [extracellular space]
   Genes: SLCO1B1 or SLCO1B3

1177. Transport by Atb Binding Cassette Transporter ABCc2 into Extracellular Space
   Coproporphyrin I [cytosol] + ATP [cytosol] + H2O [cytosol] -> Coproporphyrin I [extracellular space] + ADP [cytosol] + H+ [cytosol] + Phosphate [cytosol]
   Genes: ABCC2

1178. Passive Diffusion into Extracellular Space
   Coproporphyrin I [cytosol] -> Coproporphyrin I [extracellular space]

1179. Transport by OATP1B Carriers into Extracellular Space
   Coproporphyrin Iii [extracellular space] + Bicarbonate [cytosol] -> Coproporphyrin Iii [cytosol] + Bicarbonate [extracellular space]
   Genes: SLCO1B1 or SLCO1B3 or SLCO2B1

1180. Transport by Atb Binding Cassette Transporter ABCc2 into Extracellular Space
   Coproporphyrin Iii [cytosol] + ATP [cytosol] + H2O [cytosol] -> Coproporphyrin Iii [extracellular space] + ADP [cytosol] + H+ [cytosol] + Phosphate [cytosol]
   Genes: ABCC2 or ABCB6

1181. Passive Diffusion into Extracellular Space
   Coproporphyrin Iii [cytosol] -> Coproporphyrin Iii [extracellular space]

1182. Chloride transport via bicarbonate countertransport
   Chloride [extracellular space] + 2 Bicarbonate [cytosol] -> Chloride [cytosol] + 2 Bicarbonate [extracellular space]
   Genes: SLC26A8 or SLC26A7 or SLC26A2 or SLC26A9

1183. Resistance-Nodulation-Cell Division (RND) TCDB:2.A.60.1.14
   Tauroursodeoxycholate [extracellular space] + Reduced glutathione [cytosol] + Bicarbonate [cytosol] -> Tauroursodeoxycholate [cytosol] + Reduced glutathione [extracellular space] + Bicarbonate [extracellular space]
   Genes: SLCO1A2

1184. Resistance-Nodulation-Cell Division (RND) TCDB:2.A.60.1.14
   Glycoursodeoxycholate [extracellular space] + Reduced glutathione [cytosol] + Bicarbonate [cytosol] -> Glycoursodeoxycholate [cytosol] + Reduced glutathione [extracellular space] + Bicarbonate [extracellular space]
   Genes: SLCO1A2

1185. Resistance-Nodulation-Cell Division (RND) TCDB:2.A.60.1.14
   S-glutathionyl-2-4-dinitrobenzene [cytosol] + Cholate c [extracellular space] + Bicarbonate [cytosol] -> S-glutathionyl-2-4-dinitrobenzene [extracellular space] + Cholate c [cytosol] + Bicarbonate [extracellular space]
   Genes: SLCO1A2

1186. T3 transport via facilitated diffusion
   Triiodothyronine [extracellular space] <-> Triiodothyronine [cytosol]
   Genes: SLC16A2

1187. Organic anion transporter 5 Utilized transport
   Prostaglandin H2 [extracellular space] <-> Prostaglandin H2 [cytosol]
   Genes: SLC22A10

1188. Resistance-Nodulation-Cell Division (RND) TCDB:2.A.60.1.5
   Glutathionyl-leuc4 [cytosol] + Prostaglandin E3 [extracellular space] + Bicarbonate [cytosol] -> Glutathionyl-leuc4 [extracellular space] + Prostaglandin E3 [cytosol] + Bicarbonate [extracellular space]
   Genes: SLCO1B1

1189. Resistance-Nodulation-Cell Division (RND) TCDB:2.A.60.1.5
   S-glutathionyl-2-4-dinitrobenzene [cytosol] + Prostaglandin E3 [extracellular space] + Bicarbonate [cytosol] -> S-glutathionyl-2-4-dinitrobenzene [extracellular space] + Prostaglandin E3 [cytosol] + Bicarbonate [extracellular space]
   Genes: SLCO1B1

1190. Organic anion transporter 5 Utilized transport
   Prostaglandin E1 [extracellular space] <-> Prostaglandin E1 [cytosol]
   Genes: SLC22A10

1191. Prostaglandine E1 transport (ATP-dependent)
   ATP [cytosol] + H2O [cytosol] + Prostaglandin E1 [cytosol] -> ADP [cytosol] + H+ [cytosol] + Phosphate [cytosol] + Prostaglandin E1 [extracellular space]
   Genes: ABCC4

1192. Resistance-Nodulation-Cell Division (RND) TCDB:2.A.60.1.5
   Glutathionyl-leuc4 [cytosol] + Bicarbonate [cytosol] + Prostaglandin E1 [extracellular space] -> Glutathionyl-leuc4 [extracellular space] + Bicarbonate [extracellular space] + Prostaglandin E1 [cytosol]
   Genes: SLCO1B1

1193. Resistance-Nodulation-Cell Division (RND) TCDB:2.A.60.1.5
   S-glutathionyl-2-4-dinitrobenzene [cytosol] + Bicarbonate [cytosol] + Prostaglandin E1 [extracellular space] -> S-glutathionyl-2-4-dinitrobenzene [extracellular space] + Bicarbonate [extracellular space] + Prostaglandin E1 [cytosol]
   Genes: SLCO1B1

1194. Resistance-Nodulation-Cell Division (RND) TCDB:2.A.60.1.5
   S-glutathionyl-ethacrynic-acid [cytosol] + Bicarbonate [cytosol] + Prostaglandin E1 [extracellular space] -> S-glutathionyl-ethacrynic-acid [extracellular space] + Bicarbonate [extracellular space] + Prostaglandin E1 [cytosol]
   Genes: SLCO1B1

1195. Leukotriene F4 transport
   Leukotriene F4 cytosol [extracellular space] <-> Leukotriene F4 cytosol [cytosol]
   Genes: SLC22A10

1196. Histamine Secretion via Secretory Vesicle (ATP Driven)
   ATP [cytosol] + H2O [cytosol] + Histamine extracellular [cytosol] -> ADP [cytosol] + H+ [cytosol] + Histamine extracellular [extracellular space] + Phosphate [cytosol]
   Genes: SLC18A1 or SLC18A2

1197. S-Adenosyl-L-Methionine:Histamine N-Tele-Methyltransferase, Extracellular
   S-Adenosyl-L-methionine + Histamine extracellular -> S-Adenosyl-L-homocysteine + H+ + N-Methylhistamine  (extracellular space)
   Genes: HNMT

1198. Transport of S-adenosyl-L-homocysteine
   S-Adenosyl-L-homocysteine [extracellular space] <-> S-Adenosyl-L-homocysteine [cytosol]

1199. Facilitated Diffusion Through Uniport Oct1 into Extracellular Space
   N-Methylhistamine [cytosol] <-> N-Methylhistamine [extracellular space]
   Genes: SLC22A3

1200. Histamine uniport
   Histamine extracellular [extracellular space] <-> Histamine extracellular [cytosol]
   Genes: SLC22A3 or SLC22A2 or SLC22A2 or SLC22A5

1201. Organic anion transporter 5 Utilized transport
   Leukotriene C4 ER [extracellular space] <-> Leukotriene C4 ER [cytosol]
   Genes: SLC22A10

1202. T4 transport via facilitated diffusion
   L-Thyroxine [extracellular space] <-> L-Thyroxine [cytosol]
   Genes: SLC16A2

1203. ATP-binding Cassette (ABC) TCDB:3.A.1.201.2
   ATP [cytosol] + H2O [cytosol] + Taurochenodeoxycholate [cytosol] -> ADP [cytosol] + H+ [cytosol] + Phosphate [cytosol] + Taurochenodeoxycholate [extracellular space]
   Genes: ABCB11

1204. Glycoside-Pentoside-Hexuronide (GPH):Cation Symporter TCDB:2.A.28.1.1
   2 Sodium [extracellular space] + Taurochenodeoxycholate [extracellular space] -> 2 Sodium [cytosol] + Taurochenodeoxycholate [cytosol]
   Genes: SLC10A1

1205. Bile acid intracellular transport
   Taurochenodeoxycholate [extracellular space] <-> Taurochenodeoxycholate [cytosol]

1206. Resistance-Nodulation-Cell Division (RND) TCDB:2.A.60.1.14
   Glutathionyl-leuc4 [cytosol] + Bicarbonate [cytosol] + Taurochenodeoxycholate [extracellular space] -> Glutathionyl-leuc4 [extracellular space] + Bicarbonate [extracellular space] + Taurochenodeoxycholate [cytosol]
   Genes: SLCO1A2

1207. Resistance-Nodulation-Cell Division (RND) TCDB:2.A.60.1.5
   S-glutathionyl-2-4-dinitrobenzene [cytosol] + Prostaglandin A2 [extracellular space] + Bicarbonate [cytosol] -> S-glutathionyl-2-4-dinitrobenzene [extracellular space] + Prostaglandin A2 [cytosol] + Bicarbonate [extracellular space]
   Genes: SLCO1B1

1208. Resistance-Nodulation-Cell Division (RND) TCDB:2.A.60.1.5
   S-glutathionyl-ethacrynic-acid [cytosol] + Prostaglandin A2 [extracellular space] + Bicarbonate [cytosol] -> S-glutathionyl-ethacrynic-acid [extracellular space] + Prostaglandin A2 [cytosol] + Bicarbonate [extracellular space]
   Genes: SLCO1B1

1209. Folate transport via proton simport
   Folate [extracellular space] + H+ [extracellular space] -> Folate [cytosol] + H+ [cytosol]
   Genes: SLC46A1

1210. Facilitated diffusion
   Folate [extracellular space] -> Folate [cytosol]
   Genes: FOLR1 or FOLR2 or FOLR3

1211. Transport of Trans-4-Coumarate, Extracellular
   Trans 4 Hydroxycinnamate [cytosol] + Hydroxide ion [extracellular space] <-> Trans 4 Hydroxycinnamate [extracellular space] + Hydroxide ion [cytosol]
   Genes: SLC22A11

1212. Transport by Rfc into Extracellular Space
   5,10-Methylenetetrahydrofolate [extracellular space] + Hydroxide ion [cytosol] <-> 5,10-Methylenetetrahydrofolate [cytosol] + Hydroxide ion [extracellular space]
   Genes: SLC19A1 or SLC19A1

1213. Transport by ABCa11 into Extracellular Space
   ATP [cytosol] + H2O [cytosol] + 5,10-Methylenetetrahydrofolate [cytosol] -> ADP [cytosol] + H+ [cytosol] + 5,10-Methylenetetrahydrofolate [extracellular space] + Phosphate [cytosol]
   Genes: ABCC11 or ABCC1 or ABCC2 or ABCB4 or ABCC4 or ABCC5 or ABCG2

1214. Transport by Pcet into Extracellular Space
   H+ [extracellular space] + 5,10-Methylenetetrahydrofolate [extracellular space] -> H+ [cytosol] + 5,10-Methylenetetrahydrofolate [cytosol]
   Genes: SLC46A1

1215. Transport by Folr into Extracellular Space
   5,10-Methylenetetrahydrofolate [extracellular space] -> 5,10-Methylenetetrahydrofolate [cytosol]
   Genes: FOLR1 or FOLR2 or FOLR3

1216. 5-methyltetrahydrofolate transport via anion exchange
   5-Methyltetrahydrofolate [extracellular space] + Hydroxide ion [cytosol] <-> 5-Methyltetrahydrofolate [cytosol] + Hydroxide ion [extracellular space]

1217. 5-Methyltetrahydrofolate transport via receptor binding and protolysis
   5-Methyltetrahydrofolate [extracellular space] <-> 5-Methyltetrahydrofolate [cytosol]
   Genes: FOLR1 or FOLR1 or FOLR1 or FOLR1 or FOLR3 or FOLR1 or FOLR1

1218. 5-Methyltetrahydrofolate Transport via Anion Exchange
   5-Methyltetrahydrofolate [extracellular space] + H2O [cytosol] <-> 5-Methyltetrahydrofolate [cytosol] + H2O [extracellular space]
   Genes: SLC19A1 or SLC19A1

1219. Hydroxyprogesterone Transport, Antiport
   20alpha-Hydroxyprogesterone [extracellular space] + Hydroxide ion [cytosol] <-> 20alpha-Hydroxyprogesterone [cytosol] + Hydroxide ion [extracellular space]
   Genes: SLC19A1

1220. Hydroxyprogesterone transport
   20alpha-Hydroxyprogesterone [extracellular space] <-> 20alpha-Hydroxyprogesterone [cytosol]

1221. Chloride transport via iodide countertransport
   Chloride [extracellular space] + 2 I c [cytosol] -> Chloride [cytosol] + 2 I c [extracellular space]
   Genes: SLC26A4

1222. Na+ / iodide cotransport
   I c [extracellular space] + 2 Sodium [extracellular space] <-> I c [cytosol] + 2 Sodium [cytosol]
   Genes: SLC5A5

1223. Iodide uniport
   I c [extracellular space] <-> I c [cytosol]
   Genes: SLC5A8

1224. HMR 6989
   I c [extracellular space] + Sodium [extracellular space] -> I c [cytosol] + Sodium [cytosol]
   Genes: SLC5A5

1225. Chloride Transport via Hydroxide Antiport (2:1)
   2 Chloride [extracellular space] + H2O [cytosol] -> 2 Chloride [cytosol] + H2O [extracellular space]
   Genes: SLC26A6 or SLC26A6 or SLC26A6

1226. Transport of beta alanine into the intestinal cells by beta transport system
   Beta-Alanine [extracellular space] + Chloride [extracellular space] + 2 Sodium [extracellular space] -> Beta-Alanine [cytosol] + Chloride [cytosol] + 2 Sodium [cytosol]
   Genes: SLC6A6

1227. B-Alanine Secretion via Secretory Vesicle (ATP Driven)
   Beta-Alanine [cytosol] + ATP [cytosol] + H2O [cytosol] -> ADP [cytosol] + Beta-Alanine [extracellular space] + H+ [cytosol] + Phosphate [cytosol]
   Genes: SLC32A1

1228. Amino acid transporter ATB0+ Facilitated diffusion
   Beta-Alanine [cytosol] <-> Beta-Alanine [extracellular space]

1229. Beta Alanine transport in via proton symport
   Beta-Alanine [extracellular space] + H+ [extracellular space] -> Beta-Alanine [cytosol] + H+ [cytosol]
   Genes: SLC36A1

1230. HMR 9602
   Beta-Alanine [extracellular space] + 2 Chloride [extracellular space] + 3 Sodium [extracellular space] -> Beta-Alanine [cytosol] + 2 Chloride [cytosol] + 3 Sodium [cytosol]
   Genes: SLC6A12

1231. Transport of taurine into the intestinal cells by beta transport system
   Chloride [extracellular space] + 2 Sodium [extracellular space] + Taurine [extracellular space] -> Chloride [cytosol] + 2 Sodium [cytosol] + Taurine [cytosol]
   Genes: SLC6A6

1232. TAURt4 LPAREN 2 RPAREN r
   2 Sodium [extracellular space] + Taurine [extracellular space] <-> 2 Sodium [cytosol] + Taurine [cytosol]
   Genes: SLC6A6

1233. Taurine transport
   Taurine [cytosol] -> Taurine [extracellular space]

1234. Transport of taurine into the intestinal cells by PAT1
   H+ [extracellular space] + Taurine [extracellular space] -> H+ [cytosol] + Taurine [cytosol]
   Genes: SLC36A1

1235. HMR 9603
   2 Chloride [extracellular space] + Glycine betaine [extracellular space] + 3 Sodium [extracellular space] -> 2 Chloride [cytosol] + Glycine betaine [cytosol] + 3 Sodium [cytosol]
   Genes: SLC6A12

1236. HMR 9613
   4-Aminobutanoate [extracellular space] + Chloride [extracellular space] + 2 Sodium [extracellular space] -> 4-Aminobutanoate [cytosol] + Chloride [cytosol] + 2 Sodium [cytosol]
   Genes: SLC6A13 or SLC6A11 or SLC6A1

1237. HMR 9620
   Choline [extracellular space] + Chloride [extracellular space] + Sodium [extracellular space] -> Choline [cytosol] + Chloride [cytosol] + Sodium [cytosol]
   Genes: SLC5A7

1238. Choline, sodium cotransport
   Choline [extracellular space] + Sodium [extracellular space] <-> Choline [cytosol] + Sodium [cytosol]
   Genes: SLC5A7

1239. Choline uniport
   Choline [extracellular space] <-> Choline [cytosol]
   Genes: SLC22A2 or SLC22A5 or SLC22A2

1240. Alanine Transport by B0At3
   L-Alanine [extracellular space] + Chloride [extracellular space] + Sodium [extracellular space] -> L-Alanine [cytosol] + Chloride [cytosol] + Sodium [cytosol]
   Genes: SLC6A18 and CLTRN

1241. Putrescine excretion  cytosol to extracellular
   Putrescine [cytosol] <-> Putrescine [extracellular space]

1242. Taurocholic acid 3-sulfate ABC bile acid transporter
   ATP [cytosol] + H2O [cytosol] + Taurocholic acid 3-sulfate [cytosol] -> ADP [cytosol] + H+ [cytosol] + Phosphate [cytosol] + Taurocholic acid 3-sulfate [extracellular space]
   Genes: ABCC3 or ABCC3 or ABCC3 or ABCC4 or ABCC2 or ABCG2

1243. Lithocholic acid 3-sulfate ABC bile acid transporter
   ATP [cytosol] + H2O [cytosol] + Lithocholic acid 3-sulfate [cytosol] -> ADP [cytosol] + H+ [cytosol] + Lithocholic acid 3-sulfate [extracellular space] + Phosphate [cytosol]
   Genes: ABCC3 or ABCC3 or ABCC3 or ABCC4 or ABCC2 or ABCG2

1244. Isochenodeoxycholic acid ABC bile acid transporter
   ATP [cytosol] + H2O [cytosol] + Isochenodeoxycholic acid; 3beta,7alpha-Dihydroxy-5beta-cholanic acid [cytosol] -> ADP [cytosol] + H+ [cytosol] + Isochenodeoxycholic acid; 3beta,7alpha-Dihydroxy-5beta-cholanic acid [extracellular space] + Phosphate [cytosol]
   Genes: ABCC3 or ABCB11 or ABCC3 or ABCC3 or ABCC2 or ABCC4

1245. Isochenodeoxycholic acid transport via sodium cotransport
   Isochenodeoxycholic acid; 3beta,7alpha-Dihydroxy-5beta-cholanic acid [extracellular space] + 2 Sodium [extracellular space] -> Isochenodeoxycholic acid; 3beta,7alpha-Dihydroxy-5beta-cholanic acid [cytosol] + 2 Sodium [cytosol]
   Genes: SLC10A1 or SLC10A2

1246. Ursocholic acid ABC bile acid transporter
   ATP [cytosol] + H2O [cytosol] + Ursocholic acid; 3alpha,7beta,12alpha-Trihydroxy-5beta-cholan-24-oic acid; 3alpha,7beta,12alpha-Trihydroxy-5beta-cholanic acid; 7beta-Hydroxyisocholic acid; 7-Epicholic acid [cytosol] -> ADP [cytosol] + H+ [cytosol] + Phosphate [cytosol] + Ursocholic acid; 3alpha,7beta,12alpha-Trihydroxy-5beta-cholan-24-oic acid; 3alpha,7beta,12alpha-Trihydroxy-5beta-cholanic acid; 7beta-Hydroxyisocholic acid; 7-Epicholic acid [extracellular space]
   Genes: ABCC3 or ABCB11 or ABCC3 or ABCC3 or ABCC2 or ABCC4

1247. Ursocholic acid transport via sodium cotransport
   2 Sodium [extracellular space] + Ursocholic acid; 3alpha,7beta,12alpha-Trihydroxy-5beta-cholan-24-oic acid; 3alpha,7beta,12alpha-Trihydroxy-5beta-cholanic acid; 7beta-Hydroxyisocholic acid; 7-Epicholic acid [extracellular space] -> 2 Sodium [cytosol] + Ursocholic acid; 3alpha,7beta,12alpha-Trihydroxy-5beta-cholan-24-oic acid; 3alpha,7beta,12alpha-Trihydroxy-5beta-cholanic acid; 7beta-Hydroxyisocholic acid; 7-Epicholic acid [cytosol]
   Genes: SLC10A1 or SLC10A2

1248. Tauroursodeoxycholic acid 3-sulfate ABC bile acid transporter
   ATP [cytosol] + H2O [cytosol] + Tauroursodeoxycholic acid 3-sulfate [cytosol] -> ADP [cytosol] + H+ [cytosol] + Phosphate [cytosol] + Tauroursodeoxycholic acid 3-sulfate [extracellular space]
   Genes: ABCC3 or ABCC3 or ABCC3 or ABCC4 or ABCC2 or ABCG2

1249. Taurohyocholic acid ABC bile acid transporter
   ATP [cytosol] + H2O [cytosol] + Taurohyocholic acid; N-(3alpha,6alpha,7alpha-Trihydroxy-5beta-cholan-24-oyl)taurine [cytosol] -> ADP [cytosol] + H+ [cytosol] + Phosphate [cytosol] + Taurohyocholic acid; N-(3alpha,6alpha,7alpha-Trihydroxy-5beta-cholan-24-oyl)taurine [extracellular space]
   Genes: ABCC3 or ABCB11 or ABCC3 or ABCC3 or ABCC2

1250. Taurohyocholic acid transport via sodium cotransport
   2 Sodium [extracellular space] + Taurohyocholic acid; N-(3alpha,6alpha,7alpha-Trihydroxy-5beta-cholan-24-oyl)taurine [extracellular space] -> 2 Sodium [cytosol] + Taurohyocholic acid; N-(3alpha,6alpha,7alpha-Trihydroxy-5beta-cholan-24-oyl)taurine [cytosol]
   Genes: SLC10A1 or SLC10A2

1251. Taurodeoxycholic acid 3-sulfate ABC bile acid transporter
   ATP [cytosol] + H2O [cytosol] + Taurodeoxycholic acid 3-sulfate [cytosol] -> ADP [cytosol] + H+ [cytosol] + Phosphate [cytosol] + Taurodeoxycholic acid 3-sulfate [extracellular space]
   Genes: ABCC3 or ABCC3 or ABCC3 or ABCC4 or ABCC2 or ABCG2

1252. Ursodeoxycholic acid 3-sulfate ABC bile acid transporter
   ATP [cytosol] + H2O [cytosol] + Ursodeoxycholic acid 3-sulfate [cytosol] -> ADP [cytosol] + H+ [cytosol] + Phosphate [cytosol] + Ursodeoxycholic acid 3-sulfate [extracellular space]
   Genes: ABCC3 or ABCC3 or ABCC3 or ABCC4 or ABCC2 or ABCG2

1253. Taurochenodeoxycholic acid 3-sulfate ABC bile acid transporter
   ATP [cytosol] + H2O [cytosol] + Taurochenodeoxycholic acid 3-sulfate [cytosol] -> ADP [cytosol] + H+ [cytosol] + Phosphate [cytosol] + Taurochenodeoxycholic acid 3-sulfate [extracellular space]
   Genes: ABCC3 or ABCC3 or ABCC3 or ABCC4 or ABCC2 or ABCG2

1254. Resistance-Nodulation-Cell Division (RND) TCDB:2.A.60.1.14
   S-glutathionyl-ethacrynic-acid [cytosol] + Glycocholate [extracellular space] + Bicarbonate [cytosol] -> S-glutathionyl-ethacrynic-acid [extracellular space] + Glycocholate [cytosol] + Bicarbonate [extracellular space]
   Genes: SLCO1A2

1255. Resistance-Nodulation-Cell Division (RND) TCDB:2.A.60.1.14
   S-glutathionyl-ethacrynic-acid [cytosol] + Bicarbonate [cytosol] + Taurocholic acid [extracellular space] -> S-glutathionyl-ethacrynic-acid [extracellular space] + Bicarbonate [extracellular space] + Taurocholic acid [cytosol]
   Genes: SLCO1A2

1256. ABC bile acid transporter
   ATP [cytosol] + H2O [cytosol] + Taurocholic acid [cytosol] -> ADP [cytosol] + H+ [cytosol] + Phosphate [cytosol] + Taurocholic acid [extracellular space]
   Genes: ABCC3 or ABCB11 or ABCC3 or ABCC3 or ABCC11

1257. Bile Acid Transport by ABCa8
   ATP [cytosol] + H2O [cytosol] + Taurocholic acid [extracellular space] -> ADP [cytosol] + H+ [cytosol] + Phosphate [cytosol] + Taurocholic acid [cytosol]
   Genes: ABCA8

1258. Bile acid intracellular transport
   Taurocholic acid [extracellular space] <-> Taurocholic acid [cytosol]

1259. Taurocholate transport via sodium cotransport
   2 Sodium [extracellular space] + Taurocholic acid [extracellular space] -> 2 Sodium [cytosol] + Taurocholic acid [cytosol]
   Genes: SLC10A1 or SLC10A2

1260. Na (+)Bile Acid Symporter Active Transport
   Sodium [extracellular space] + Taurocholic acid [extracellular space] -> Sodium [cytosol] + Taurocholic acid [cytosol]
   Genes: SLC10A1

1261. Resistance-Nodulation-Cell Division (RND) TCDB:2.A.60.1.14
   Glutathionyl-leuc4 [cytosol] + Bicarbonate [cytosol] + Taurocholic acid [extracellular space] -> Glutathionyl-leuc4 [extracellular space] + Bicarbonate [extracellular space] + Taurocholic acid [cytosol]
   Genes: SLCO1A2

1262. Resistance-Nodulation-Cell Division (RND) TCDB:2.A.60.1.14
   S-glutathionyl-2-4-dinitrobenzene [cytosol] + Bicarbonate [cytosol] + Taurocholic acid [extracellular space] -> S-glutathionyl-2-4-dinitrobenzene [extracellular space] + Bicarbonate [extracellular space] + Taurocholic acid [cytosol]
   Genes: SLCO1A2

1263. Resistance-Nodulation-Cell Division (RND) TCDB:2.A.60.1.14
   Lithocholate [extracellular space] + S-glutathionyl-ethacrynic-acid [cytosol] + Bicarbonate [cytosol] -> Lithocholate [cytosol] + S-glutathionyl-ethacrynic-acid [extracellular space] + Bicarbonate [extracellular space]
   Genes: SLCO1A2

1264. Resistance-Nodulation-Cell Division (RND) TCDB:2.A.60.1.14
   Taurolithocholate [extracellular space] + S-glutathionyl-ethacrynic-acid [cytosol] + Bicarbonate [cytosol] -> Taurolithocholate [cytosol] + S-glutathionyl-ethacrynic-acid [extracellular space] + Bicarbonate [extracellular space]
   Genes: SLCO1A2

1265. Resistance-Nodulation-Cell Division (RND) TCDB:2.A.60.1.14
   Glycolithocholate [extracellular space] + S-glutathionyl-ethacrynic-acid [cytosol] + Bicarbonate [cytosol] -> Glycolithocholate [cytosol] + S-glutathionyl-ethacrynic-acid [extracellular space] + Bicarbonate [extracellular space]
   Genes: SLCO1A2

1266. Resistance-Nodulation-Cell Division (RND) TCDB:2.A.60.1.14
   Tauroursodeoxycholate [extracellular space] + S-glutathionyl-ethacrynic-acid [cytosol] + Bicarbonate [cytosol] -> Tauroursodeoxycholate [cytosol] + S-glutathionyl-ethacrynic-acid [extracellular space] + Bicarbonate [extracellular space]
   Genes: SLCO1A2

1267. Resistance-Nodulation-Cell Division (RND) TCDB:2.A.60.1.14
   Glycoursodeoxycholate [extracellular space] + S-glutathionyl-ethacrynic-acid [cytosol] + Bicarbonate [cytosol] -> Glycoursodeoxycholate [cytosol] + S-glutathionyl-ethacrynic-acid [extracellular space] + Bicarbonate [extracellular space]
   Genes: SLCO1A2

1268. Resistance-Nodulation-Cell Division (RND) TCDB:2.A.60.1.14
   Sulfoglycolithocholate(2-) [extracellular space] + S-glutathionyl-ethacrynic-acid [cytosol] + Bicarbonate [cytosol] -> Sulfoglycolithocholate(2-) [cytosol] + S-glutathionyl-ethacrynic-acid [extracellular space] + Bicarbonate [extracellular space]
   Genes: SLCO1A2

1269. Resistance-Nodulation-Cell Division (RND) TCDB:2.A.60.1.14
   S-glutathionyl-ethacrynic-acid [cytosol] + Bicarbonate [cytosol] + L-Thyroxine [extracellular space] -> S-glutathionyl-ethacrynic-acid [extracellular space] + Bicarbonate [extracellular space] + L-Thyroxine [cytosol]
   Genes: SLCO1A2

1270. Resistance-Nodulation-Cell Division (RND) TCDB:2.A.60.1.14
   Reverse-triiodthyronine [extracellular space] + S-glutathionyl-ethacrynic-acid [cytosol] + Bicarbonate [cytosol] -> Reverse-triiodthyronine [cytosol] + S-glutathionyl-ethacrynic-acid [extracellular space] + Bicarbonate [extracellular space]
   Genes: SLCO1A2

1271. Resistance-Nodulation-Cell Division (RND) TCDB:2.A.60.1.5
   S-glutathionyl-ethacrynic-acid [cytosol] + Arachidonic acid [extracellular space] + Bicarbonate [cytosol] -> S-glutathionyl-ethacrynic-acid [extracellular space] + Arachidonic acid [cytosol] + Bicarbonate [extracellular space]
   Genes: SLCO1B1

1272. Resistance-Nodulation-Cell Division (RND) TCDB:2.A.60.1.5
   S-glutathionyl-ethacrynic-acid [cytosol] + Bicarbonate [cytosol] + Leukotriene C4 ER [extracellular space] -> S-glutathionyl-ethacrynic-acid [extracellular space] + Bicarbonate [extracellular space] + Leukotriene C4 ER [cytosol]
   Genes: SLCO1B1

1273. Resistance-Nodulation-Cell Division (RND) TCDB:2.A.60.1.5
   S-glutathionyl-ethacrynic-acid [cytosol] + Bilirubin beta-diglucuronide [extracellular space] + Bicarbonate [cytosol] -> S-glutathionyl-ethacrynic-acid [extracellular space] + Bilirubin beta-diglucuronide [cytosol] + Bicarbonate [extracellular space]
   Genes: SLCO1B1

1274. Resistance-Nodulation-Cell Division (RND) TCDB:2.A.60.1.5
   S-glutathionyl-ethacrynic-acid [cytosol] + Bicarbonate [cytosol] + Leukotriene D4 ER [extracellular space] -> S-glutathionyl-ethacrynic-acid [extracellular space] + Bicarbonate [extracellular space] + Leukotriene D4 ER [cytosol]
   Genes: SLCO1B1

1275. Resistance-Nodulation-Cell Division (RND) TCDB:2.A.60.1.5
   Thromboxane-b2 [extracellular space] + S-glutathionyl-ethacrynic-acid [cytosol] + Bicarbonate [cytosol] -> Thromboxane-b2 [cytosol] + S-glutathionyl-ethacrynic-acid [extracellular space] + Bicarbonate [extracellular space]
   Genes: SLCO1B1

1276. Resistance-Nodulation-Cell Division (RND) TCDB:2.A.60.1.5
   S-glutathionyl-ethacrynic-acid [cytosol] + Bicarbonate [cytosol] + Leukotriene F4 cytosol [extracellular space] -> S-glutathionyl-ethacrynic-acid [extracellular space] + Bicarbonate [extracellular space] + Leukotriene F4 cytosol [cytosol]
   Genes: SLCO1B1

1277. Resistance-Nodulation-Cell Division (RND) TCDB:2.A.60.1.5
   S-glutathionyl-ethacrynic-acid [cytosol] + Prostaglandin A1(1-) [extracellular space] + Bicarbonate [cytosol] -> S-glutathionyl-ethacrynic-acid [extracellular space] + Prostaglandin A1(1-) [cytosol] + Bicarbonate [extracellular space]
   Genes: SLCO1B1

1278. Resistance-Nodulation-Cell Division (RND) TCDB:2.A.60.1.5
   S-glutathionyl-ethacrynic-acid [cytosol] + Prostaglandin C1(1-) [extracellular space] + Bicarbonate [cytosol] -> S-glutathionyl-ethacrynic-acid [extracellular space] + Prostaglandin C1(1-) [cytosol] + Bicarbonate [extracellular space]
   Genes: SLCO1B1

1279. Resistance-Nodulation-Cell Division (RND) TCDB:2.A.60.1.5
   S-glutathionyl-ethacrynic-acid [cytosol] + Prostaglandin-c2 [extracellular space] + Bicarbonate [cytosol] -> S-glutathionyl-ethacrynic-acid [extracellular space] + Prostaglandin-c2 [cytosol] + Bicarbonate [extracellular space]
   Genes: SLCO1B1

1280. Resistance-Nodulation-Cell Division (RND) TCDB:2.A.60.1.5
   S-glutathionyl-ethacrynic-acid [cytosol] + Bicarbonate [cytosol] + Prostaglandin D2 [extracellular space] -> S-glutathionyl-ethacrynic-acid [extracellular space] + Bicarbonate [extracellular space] + Prostaglandin D2 [cytosol]
   Genes: SLCO1B1

1281. Resistance-Nodulation-Cell Division (RND) TCDB:2.A.60.1.5
   S-glutathionyl-ethacrynic-acid [cytosol] + Prostaglandin-f1alpha [extracellular space] + Bicarbonate [cytosol] -> S-glutathionyl-ethacrynic-acid [extracellular space] + Prostaglandin-f1alpha [cytosol] + Bicarbonate [extracellular space]
   Genes: SLCO1B1

1282. Resistance-Nodulation-Cell Division (RND) TCDB:2.A.60.1.5
   S-glutathionyl-ethacrynic-acid [cytosol] + Bicarbonate [cytosol] + Prostaglandin F2alpha [extracellular space] -> S-glutathionyl-ethacrynic-acid [extracellular space] + Bicarbonate [extracellular space] + Prostaglandin F2alpha [cytosol]
   Genes: SLCO1B1

1283. Resistance-Nodulation-Cell Division (RND) TCDB:2.A.60.1.5
   S-glutathionyl-ethacrynic-acid [cytosol] + Prostaglandin-f2beta [extracellular space] + Bicarbonate [cytosol] -> S-glutathionyl-ethacrynic-acid [extracellular space] + Prostaglandin-f2beta [cytosol] + Bicarbonate [extracellular space]
   Genes: SLCO1B1

1284. Resistance-Nodulation-Cell Division (RND) TCDB:2.A.60.1.5
   S-glutathionyl-ethacrynic-acid [cytosol] + Bicarbonate [cytosol] + Prostaglandin H2 [extracellular space] -> S-glutathionyl-ethacrynic-acid [extracellular space] + Bicarbonate [extracellular space] + Prostaglandin H2 [cytosol]
   Genes: SLCO1B1

1285. Glycoside-Pentoside-Hexuronide (Gph):Cation Symporter Tcdb:2.A.28.1.1
   Glycocholate [extracellular space] + Sodium [extracellular space] -> Glycocholate [cytosol] + Sodium [cytosol]
   Genes: SLC10A1

1286. Resistance-Nodulation-Cell Division (RND) TCDB:2.A.60.1.14
   Glutathionyl-leuc4 [cytosol] + Glycocholate [extracellular space] + Bicarbonate [cytosol] -> Glutathionyl-leuc4 [extracellular space] + Glycocholate [cytosol] + Bicarbonate [extracellular space]
   Genes: SLCO1A2

1287. Resistance-Nodulation-Cell Division (RND) TCDB:2.A.60.1.14
   S-glutathionyl-2-4-dinitrobenzene [cytosol] + Glycocholate [extracellular space] + Bicarbonate [cytosol] -> S-glutathionyl-2-4-dinitrobenzene [extracellular space] + Glycocholate [cytosol] + Bicarbonate [extracellular space]
   Genes: SLCO1A2

1288. Resistance-Nodulation-Cell Division (RND) TCDB:2.A.60.1.14
   Chenodeoxycholate [extracellular space] + Glutathionyl-leuc4 [cytosol] + Bicarbonate [cytosol] -> Chenodeoxycholate [cytosol] + Glutathionyl-leuc4 [extracellular space] + Bicarbonate [extracellular space]
   Genes: SLCO1A2

1289. ATP-binding Cassette (ABC) TCDB:3.A.1.208.2
   Chenodeoxycholate [cytosol] + ATP [cytosol] + H2O [cytosol] -> Chenodeoxycholate [extracellular space] + ADP [cytosol] + H+ [cytosol] + Phosphate [cytosol]
   Genes: ABCC2

1290. Glycoside-Pentoside-Hexuronide (GPH):Cation Symporter TCDB:2.A.28.1.1
   Chenodeoxycholate [extracellular space] + 2 Sodium [extracellular space] -> Chenodeoxycholate [cytosol] + 2 Sodium [cytosol]
   Genes: SLC10A1

1291. Resistance-Nodulation-Cell Division (RND) TCDB:2.A.60.1.14
   Chenodeoxycholate [extracellular space] + S-glutathionyl-2-4-dinitrobenzene [cytosol] + Bicarbonate [cytosol] -> Chenodeoxycholate [cytosol] + S-glutathionyl-2-4-dinitrobenzene [extracellular space] + Bicarbonate [extracellular space]
   Genes: SLCO1A2

1292. Resistance-Nodulation-Cell Division (RND) TCDB:2.A.60.1.14
   Taurolithocholate [extracellular space] + Glutathionyl-leuc4 [cytosol] + Bicarbonate [cytosol] -> Taurolithocholate [cytosol] + Glutathionyl-leuc4 [extracellular space] + Bicarbonate [extracellular space]
   Genes: SLCO1A2

1293. Resistance-Nodulation-Cell Division (RND) TCDB:2.A.60.1.14
   Glycoursodeoxycholate [extracellular space] + Glutathionyl-leuc4 [cytosol] + Bicarbonate [cytosol] -> Glycoursodeoxycholate [cytosol] + Glutathionyl-leuc4 [extracellular space] + Bicarbonate [extracellular space]
   Genes: SLCO1A2

1294. Resistance-Nodulation-Cell Division (RND) TCDB:2.A.60.1.14
   Sulfoglycolithocholate(2-) [extracellular space] + Glutathionyl-leuc4 [cytosol] + Bicarbonate [cytosol] -> Sulfoglycolithocholate(2-) [cytosol] + Glutathionyl-leuc4 [extracellular space] + Bicarbonate [extracellular space]
   Genes: SLCO1A2

1295. Resistance-Nodulation-Cell Division (RND) TCDB:2.A.60.1.14
   2-[(4R)-4-[(1S,2S,5R,7R,10R,11S,14R,15R)-2,15-dimethyl-5-(sulfonatooxy)tetracyclo[8.7.0.0^{2,7}.0^{11,15}]heptadecan-14-yl]pentanamido]ethane-1-sulfonate [extracellular space] + Glutathionyl-leuc4 [cytosol] + Bicarbonate [cytosol] -> 2-[(4R)-4-[(1S,2S,5R,7R,10R,11S,14R,15R)-2,15-dimethyl-5-(sulfonatooxy)tetracyclo[8.7.0.0^{2,7}.0^{11,15}]heptadecan-14-yl]pentanamido]ethane-1-sulfonate [cytosol] + Glutathionyl-leuc4 [extracellular space] + Bicarbonate [extracellular space]
   Genes: SLCO1A2

1296. Resistance-Nodulation-Cell Division (RND) TCDB:2.A.60.1.14
   Glutathionyl-leuc4 [cytosol] + Sulfochenodeoxycholate [extracellular space] + Bicarbonate [cytosol] -> Glutathionyl-leuc4 [extracellular space] + Sulfochenodeoxycholate [cytosol] + Bicarbonate [extracellular space]
   Genes: SLCO1A2

1297. Resistance-Nodulation-Cell Division (RND) TCDB:2.A.60.1.14
   Glutathionyl-leuc4 [cytosol] + Bilirubin cytosol [extracellular space] + Bicarbonate [cytosol] -> Glutathionyl-leuc4 [extracellular space] + Bilirubin cytosol [cytosol] + Bicarbonate [extracellular space]
   Genes: SLCO1A2

1298. Resistance-Nodulation-Cell Division (RND) TCDB:2.A.60.1.14
   Glutathionyl-leuc4 [cytosol] + Bicarbonate [cytosol] + Triiodothyronine [extracellular space] -> Glutathionyl-leuc4 [extracellular space] + Bicarbonate [extracellular space] + Triiodothyronine [cytosol]
   Genes: SLCO1A2

1299. Resistance-Nodulation-Cell Division (RND) TCDB:2.A.60.1.5
   Glutathionyl-leuc4 [cytosol] + Bicarbonate [cytosol] + Leukotriene C4 ER [extracellular space] -> Glutathionyl-leuc4 [extracellular space] + Bicarbonate [extracellular space] + Leukotriene C4 ER [cytosol]
   Genes: SLCO1B1

1300. Resistance-Nodulation-Cell Division (RND) TCDB:2.A.60.1.5
   Glutathionyl-leuc4 [cytosol] + Estrone 3-sulfate [extracellular space] + Bicarbonate [cytosol] -> Glutathionyl-leuc4 [extracellular space] + Estrone 3-sulfate [cytosol] + Bicarbonate [extracellular space]
   Genes: SLCO1B1